MNXR185444: reaction in the MetaNetX namespace

Reaction: chlorogenate + Flavin + H2O = Reduced flavin + trans-5-O-(4-coumaroyl)-D-quinate + O2
Not balanced or not checked.

The same reaction in each source database:
- ModelSEED rxn43938: O2 + p-Coumaroyl quinic acid + Reduced flavin = H2O + H+ + Chlorogenate + Flavin
